hsa-miR-145-5p
Homo sapiens, miRTarBase

Content: experimentally tested microRNA to target interactions; genes are those of the organism named

Repressed targets with strong evidence (151):
- TBX15: Luciferase reporter assay, RNA-seq, qRT-PCR, Western blotting (site GAAAGACAUCAGUACAACUGGAC); PMID 33453148
- PODXL: Reporter assay;Microarray; PMID 21351259
- ABCC1 (ATP binding cassette subfamily C member 1 (ABCC1 blood group)): Luciferase reporter assay; HITS-CLIP, Luciferase reporter assay; PMID 25354783, 26852750
- NKX2-1-AS1: Luciferase reporter assay, Western blotting, Immunoprecipitaion (IP), Immunohistochemistry (IHC), qRT-PCR, In situ hybridization; PMID 33512745
- IRS1: Luciferase reporter assay, Northern blot, qRT-PCR, Western blot, Reporter assay;Other (site CTCAACTGGAC, tcaGGATT TCATTGACTGAACTGCAC); qRT-PCR, Western blot; Luciferase reporter assay (site GGCATCAAACTACCGATTTAAAACTGGAAG, AAACTACCGATTTAAACTGAAGA); Luciferase reporter assay, Western blot; Flow, Luciferase reporter assay, qRT-PCR, Western blot; Luciferase reporter assay, qRT-PCR, Western blot; qRT-PCR, In situ hybridization, Western blot; Luciferase reporter assay, Northern blot, qRT-PCR, Western blot, Other, Reporter assay;Other, Flow, In situ hybridization; PMID 17827156, 19391107, 22431718, 23201159, 24690171, 23714355, 25477374, 19574400
- RREB1: Immunohistochemistry, Luciferase reporter assay, qRT-PCR, Western blot; PMID 22751122
- ABRACL: Reporter assay;Microarray; Reporter assay;Microarray, westernblotting, qrt-pcr; PMID 21351259, 33728339
- TPRG1: Reporter assay;Microarray; PMID 21351259
- SPTLC1: Luciferase reporter assay; PMID 25354783
- ROBO2: In situ hybridization, Luciferase reporter assay, qRT-PCR, western blot, Reporter assay; PMID 21276775
- MYO6 (myosin VI): qRT-PCR, Luciferase reporter assay, Western blot; PMID 20353999
- CDK4: Luciferase reporter assay, qRT-PCR, Western blot; PMID 21092188
- IGF1R: qRT-PCR, Western blot; Luciferase reporter assay, qRT-PCR; Luciferase reporter assay, Western blot (site UUUCCACAACUGGAU); qRT-PCR, Luciferase reporter assay, Western blot; qRT-PCR, Western blot, Other, Luciferase reporter assay; PMID 19391107, 25077964, 24999188, 25609710, 19502786
- TPT1: Luciferase reporter assay, Western blotting, qRT-PCR (site GAGACUACUUCUGGGACUGGAAU); PMID 35371310
- TSPAN6: Reporter assay;Microarray; PMID 21351259
- RPS6KB1: Luciferase reporter assay (site CUAUGUGCUAAGCUUAACUGGAA, CUAUGUGCUAAGCUUAUCAGCUA); PMID 24157791
- ONECUT2: Luciferase reporter assay, Western blotting, qRT-PCR (site GGGCUUCUAUACAGAAACUGGAA); PMID 37444485
- SP1: Immunofluorescence, Luciferase reporter assay, Western blot; Immunohistochemistry, Luciferase reporter assay, qRT-PCR, Western blot; PMID 24613927, 24510775
- SMAD2: Luciferase reporter assay; PMID 27388239
- PXN: Luciferase reporter assay, qRT-PCR, Western blot; PMID 25973017
- ANGPT2: Luciferase reporter assay, qRT-PCR (site AGTTTATCAGTAAATAACTGGAA); PMID 24384875
- E2F3: ChIP-seq, Immunohistochemistry, Luciferase reporter assay, qRT-PCR, Western blot (site UUGUGUUAAGUGCCUACUGGAAA); PMID 25762621
- C11orf65 (chromosome 11 open reading frame 65): Reporter assay;Microarray; PMID 21351259
- NANOG: Luciferase reporter assay; PMID 23541921
- KREMEN1: Reporter assay;Microarray; PMID 21351259
- NUDT1: Microarray, qRT-PCR, Western blot (site GUUUCAUCUGGAAUUAACUGGAU); PMID 21289483
- TUG1: Immunohistochemistry, Luciferase reporter assay, qRT-PCR; PMID 27983921
- BRAF: Luciferase reporter assay, qRT-PCR, Western blot; PMID 23128394
- ROCK1: Luciferase reporter assay, Western blot (site ACUGGA, ACCAAA); PMID 24573110
- ITGB8: Immunofluorescence, Luciferase reporter assay, qRT-PCR, GFP reporter assay, In situ hybridization, Microarray, Western blot (site GUCCAGUUUUCCCAGGAAUCCCU, GATTTTTAAACACTTAATGGGATTCTGGAATTGTTAATAATTGC); PMID 21701675
- IRS2: Luciferase reporter assay (site TGCTGCTGGAGACGAGAATAAACTGGAC, ctggagacgagaataactgaagc); PMID 22431718
- NOTCH1: Luciferase reporter assay, Western blotting, qRT-PCR, Flow cytometry; PMID 32104249
- LYPLA2: Reporter assay;Microarray; PMID 21351259
- PPP3CA: qRT-PCR, Luciferase reporter assay, Microarray, Reporter assay;Other; PMID 19915607
- ERG (ETS transcription factor ERG): Luciferase reporter assay (site ucaaaugaaaauuuuaacuggaa); Luciferase reporter assay, qRT-PCR, Western blot (site AACUGGA); PMID 23480797, 27572146
- EIF4E: Luciferase reporter assay, qRT-PCR, Western blot; PMID 21092188
- MMP12: Reporter assay;Microarray; Reporter assay;Microarray, qrt-pcr, chip-seq; PMID 21351259, 32221048
- MSH3: Luciferase reporter assay, qRT-PCR, Western blot (site UUUGUAAUGACUUAC ACUGGA, UUUGUAAUGACUUAC UCAGCA); PMID 26852750
- ALPG: Reporter assay;Microarray; PMID 21351259
- SMAD4: Microarray, luciferasereporterassay, westernblotting, qrt-pcr; PMID 32366274
- ARL6IP5 (ARF like GTPase 6 interacting protein 5): Reporter assay;Microarray; PMID 21351259
- SMAD3: Luciferase reporter assay, Western blot, qRT-PCR, ELISA, Immunofluorescence (site AGUCUAAAUUAUUUCAACUGGAA); Luciferase reporter assay (site AGUCUAAAUUAUUUCAACUGGAA, AACUUGCCUCAUGUAAACUGGAU); Microarray, Luciferase reporter assay, Western blot, qRT-PCR, ELISA, Immunofluorescence; PMID 24873879, 23632450, 33637048
- DFFA: Luciferase reporter assay, qRT-PCR, Western blot; PMID 20687965
- FLI1: qRT-PCR, Luciferase reporter assay, Western blot; Luciferase reporter assay, Northern blot, qRT-PCR, Western blot (site GUGAAGUUUUCACCCAACUGGAA, GUGAAGUUUUCACCCGGTGATCG); Luciferase reporter assay, Western blot; Luciferase reporter assay, qRT-PCR, Western blot (site AACTGGAC, TTAACCTG); PMID 20382729, 20737575, 21217773, 27304058
- F11R: Reporter assay; Reporter assay;Microarray; PMID 20818426, 21351259
- CFTR: Luciferase reporter assay, qRT-PCR; Luciferase reporter assay, qRT-PCR, rna-seq; PMID 23436935, 32059764, 32260566
- CDKN1A: Microarray, qRT-PCR, Western blot; PMID 26540468
- MCM2: Luciferase reporter assay; PMID 25354783
- FGF10 (fibroblast growth factor 10): Immunofluorescence, Immunohistochemistry (IHC), Luciferase reporter assay, qRT-PCR, Western blotting (site GCAAGCAUUUACUGGAAA); PMID 31431501
- ILK: Luciferase reporter assay, qRT-PCR, Western blot (site NNNNNNNNNNNNNNNGACUGGAAG); PMID 23104321
- MTMR14: Reporter assay;Microarray; PMID 21351259
- HDAC11: Luciferase reporter assay, qRT-PCR, Western blot (site CUAGGCCUGCAUCCUAACUGGGC); PMID 23980205
- ESR1: Luciferase reporter assay (site AGATCCAAGGGAACGAGCTGGAG, CTGGTTCACATGATCAACTGGGC); PMID 19730444
- EPAS1: Luciferase reporter assay, qRT-PCR, Western blot (site cuuagaaacggaaauGGAAUCc, cuuagaaacggaaauGGUUUCc); PMID 23222716
- TMEM9B: Reporter assay;Microarray; PMID 21351259
- SERPINE1: Immunoblot, Luciferase reporter assay, qRT-PCR, Western blot (site ACGCCTTCATCTGGGACAAAACTGGAG); Immunoblot, Luciferase reporter assay, qRT-PCR, Western blot; PMID 22108519, 33512745, 34249676
- SCHLAP1: Immunoprecipitaion (IP), Luciferase reporter assay, qRT-PCR, Western blotting; PMID 33589600
- MMP14: Reporter assay;Microarray; PMID 21351259
- CD36: Luciferase reporter assay, qRT-PCR (site GGAUAUUGAACCUAUAACUGGAU); PMID 33517563
- ARF6: qRT-PCR, Western blot, In situ hybridization, Luciferase reporter assay (site GUGACUUUUGGGCAAAACUGGAA, UCCAUCAAUUAGAACACUGGAAA); PMID 25253741
- CD44: Luciferase reporter assay, qRT-PCR, Western blot; Luciferase reporter assay, qRT-PCR, Western blot (site UUUCAACUUGAAAGAAACUGGAC, UUUCAACUUGAAAGAAAGUCGAC); PMID 23128394, 28428713
- HK2: Luciferase reporter assay, Western blotting, qRT-PCR, RNA pull down assay (site TTGGTTTCCAAAAAGGAACACTGGAA); PMID 38010958
- EZH2: Immunoprecipitaion (IP), Luciferase reporter assay, qRT-PCR, Western blotting; PMID 33589600
- CDH2: Luciferase reporter assay, Western blot (site AACUGGA); PMID 22370644
- HMGA2: Immunohistochemistry, Luciferase reporter assay, Microarray, qRT-PCR, Western blot (site ACAACACTTCATTTTCAGGAAATCT, ACAACACTTCATTTTACGAGCATCT); PMID 25444913
- DENND10: Reporter assay;Microarray; PMID 21351259
- MYC: qRT-PCR, Luciferase reporter assay, Western blot (site aatgtaaactgcctcAAATTGGAC); Luciferase reporter assay, qRT-PCR, Western blot; qRT-PCR, Western blot; Microarray, qRT-PCR, Western blot; Immunoblot, Luciferase reporter assay, qRT-PCR (site ucccuaaggacccuuuugaccug); PMID 19202062, 21092188, 23710609, 26540468, 26354756
- HDAC2: Luciferase reporter assay (site ugaaguuuuuuugauaacugcgau); PMID 23499894
- VPS51: ELISA, Immunohistochemistry, Luciferase reporter assay, qRT-PCR, Western blot; PMID 27570490
- HLTF: Reporter assay;Microarray; PMID 21351259
- DDX6: Immunofluorescence, Luciferase reporter assay, qRT-PCR, Western blot; PMID 23932921
- GMFB: Reporter assay;Microarray; PMID 21351259
- VEGFA: Luciferase reporter assay, qRT-PCR, Western blot; Immunoblot, Immunohistochemistry, Luciferase reporter assay, Northern blot, qRT-PCR (site AUUGGUGUCUU-----CACUGGAU); Luciferase reporter assay, qRT-PCR, Western blotting; PMID 22472569, 22592534, 24886719
- CTNND1: Immunohistochemistry, Luciferase reporter assay, qRT-PCR, Western blot (site augacuuacuuuaauuACUGGAa); PMID 25470111
- SOCS7: Luciferase reporter assay; PMID 23392170
- ADD3: Flow, Luciferase reporter assay, qRT-PCR, Western blot (site uugggggauguaGCAAACUGGAc, aaacuggaCUUUAAGAACUGGAa); PMID 23814265
- TGFBR2: Luciferase reporter assay, qRT-PCR, Western blot; qRT-PCR, Luciferase reporter assay, Immunoblot, Western blot (site AACTGGAA); Luciferase reporter assay (site UGGGUUAUCAGCAUAAACUGGAA); PMID 23986572, 25323858, 27388239
- KLF5: Luciferase reporter assay, qRT-PCR, Western blot; qRT-PCR, Western blot; Other, Luciferase reporter assay, qRT-PCR, Western blot; Luciferase reporter assay, Western blotting, qRT-PCR, Immunohistochemistry (IHC), In situ hybridization (site AACUGGA); PMID 23128394, 25273883, 19542014, 37997376
- NFATC1: Luciferase reporter assay (site UGGCACCCCUGGGGUUCAAUACUGGAAGUGCCUUA); PMID 24043548
- MMP1: Reporter assay;Microarray; PMID 21351259
- COXFA4: Reporter assay;Microarray; PMID 21351259
- RTKN: Reporter assay;Western blot;qRT-PCR;Other; PMID 19360360
- SOX9: Flow, Luciferase reporter assay, qRT-PCR, Western blot (site gcGAAAUCAACGAGAAACUGGAc, uguuuUUGUUGAAAACAAACUGGAa); Luciferase reporter assay, Western blot, Immunofluorescence; Microarray, Flow, Luciferase reporter assay, qRT-PCR, Western blot, Immunohistochemistry, Immunofluorescence; Microarray, Flow, Luciferase reporter assay, qRT-PCR, Western blot, Immunohistochemistry, Immunofluorescence (site UCCCUAAGGACCCUUUUGACCUG); PMID 23814265, 25145279, 31534349, 33734580
- KLF4: FACS, Flow, GFP reporter assay, In situ hybridization, Luciferase reporter assay, qRT-PCR, Reporter assay;Western blot;qRT-PCR (site UUACAAAAUGCCAAGGGGGUGACUGGAAG, UUACAAAAUGCCAAGGGGGUGAG); qRT-PCR, Western blot; Luciferase reporter assay, qRT-PCR, Western blot (site ACUGGA); Northern blot, qRT-PCR, Western blot; Luciferase reporter assay, qRT-PCR, Western blot (site AAGAACAGATGGGGTCTGTGACTGGAT); FACS, Flow, GFP reporter assay, In situ hybridization, Luciferase reporter assay, qRT-PCR, Other, Reporter assay;Western blot;qRT-PCR, Western blot, Northern blot; PMID 19409607, 25273883, 28380435, 26197891, 26181633, 19578358
- FXN (frataxin): Luciferase reporter assay; PMID 26717909
- CAMK1D: Immunoblot, Immunofluorescence, Luciferase reporter assay, Next Generation Sequencing (NGS), qRT-PCR; PMID 26586766
- TNFSF13: Immunohistochemistry, Luciferase reporter assay, qRT-PCR, Western blot (site ACCUGGUCGGGGCCCACUGGAA, ACCUGGUCGGGGCCCAGCCAGA); PMID 25612651
- PARP8: Luciferase reporter assay; Luciferase reporter assay, Other; PMID 15131085, 19574400
- NDRG2 (NDRG family member 2): Reporter assay;Microarray; PMID 21351259
- ABHD17C: Reporter assay;Microarray; PMID 21351259
- ETS1 (ETS proto-oncogene 1, transcription factor): Luciferase reporter assay, qRT-PCR, Western blot, Immunohistochemistry (site GGUGGGUGGUUUAUACACUGGAA, GGUGGGUGGUUUAUACACUUUAA); PMID 23233482
- TIRAP: Immunoprecipitaion, Western blot, Communoprecipitaion; PMID 19898489
- CCN2: Luciferase reporter assay; PMID 23390502
- CRNDE: Luciferase reporter assay, qRT-PCR, Western blot; PMID 28490034
- NAIP: Luciferase reporter assay, qRT-PCR, Western blot (site AUUAUACCUAAAUAAAACUGGAA, AUUAUACCUAAAUAAUUGACCUA); PMID 26459459
- POU5F1: FACS, Flow, GFP reporter assay, In situ hybridization, Luciferase reporter assay, qRT-PCR, Reporter assay;Western blot;qRT-PCR (site AGGGGAGUUUGGGGCAACUGGUU, AGGGGAGUUUGGGGCUU); Luciferase reporter assay (site UCCUAAGGACCCUUUUGACC); Luciferase reporter assay; Immunohistochemistry, Western blot; Immunoblot, Luciferase reporter assay, qRT-PCR, Western blot; Flow, Immunoblot, Immunohistochemistry, Luciferase reporter assay, qRT-PCR; Luciferase reporter assay, Western blot (site AGGGGAGUUUGGGGCAACUGGUU, AGGGGAGUUUGGGGCUUGACCUU); qRT-PCR, Western blot (site UUUGGGGCAACTGGUU); PMID 19409607, 21496429, 23541921, 22378186, 23049906, 24240684, 23615404, 25634023
- MYO5A: Luciferase reporter assay; PMID 22895360
- MUC1: Luciferase reporter assay, Western blot; Immunohistochemistry, Luciferase reporter assay, qRT-PCR, Western blot, Reporter assay (site CGGGGATCCTGAACTGGAC); Luciferase reporter assay (site AUAGCGGGGAUCCUGAACUGGAC, AUAGCGGGGAUCCUGUUCAGCAC); Luciferase reporter assay, qRT-PCR, Western blot (site AACUGGA, TTGACCT); PMID 20407606, 19996288, 24157791, 25961369
- PTP4A2: Reporter assay;Microarray; PMID 21351259
- CD28: Luciferase reporter assay (site CAGCCGGCCACCUCAGGCCCCUGUUGGGCCACC); PMID 24043548
- FSCN1: Luciferase reporter assay, qRT-PCR, Western blot (site CUGGGCGUGUAGUGUAACUGGAA, AUGAUAGUAGCUUCAAACUGGAA); Luciferase reporter assay, Microarray, qRT-PCR, Western blot, Reporter assay, Reporter assay;Western blot;qRT-PCR;Microarray (site CCCCCUUGCCUUUCAAACUGGAA, CUGGGCGUGUAGUGUAACUGGAA); Luciferase reporter assay, Reporter assay (site UUUCACCCUAGCCUCACUGGAAG, AUGAUAGUAGCUUCAAACUGGAA); Luciferase reporter assay, qRT-PCR, Western blot; Immunoblot, Immunohistochemistry, Luciferase reporter assay (site uccaguu------gg, uccaguu); Luciferase reporter assay, qRT-PCR, Western blot (site 5'CCCCCUUGCCUUUCAAACUGGAA3'); Luciferase reporter assay, Western blot; Luciferase reporter assay, qRT-PCR, Western blot (site GACCAAA); Luciferase reporter assay, qRT-PCR, Western blot (site AACUGGA); Immunofluorescence, qRT-PCR, Western blot (site AACUGGAA); PMID 20160723, 21351259, 21258769, 26010149, 24642628, 26173501, 26309531, 26647829, 25816323, 27508031
- COL5A1 (collagen type V alpha 1 chain): Immunohistochemistry, Microarray, qRT-PCR, Western blot; PMID 23108408
- AP1G1 (adaptor related protein complex 1 subunit gamma 1): Reporter assay;Microarray; PMID 21351259
- CBFB (core-binding factor subunit beta): qRT-PCR, Luciferase reporter assay, Microarray, Reporter assay;Other; PMID 19915607
- IFNB1: ELISA, Luciferase reporter assay, qRT-PCR (site UCUGGGACUGGAC); ELISA, Luciferase reporter assay, qRT-PCR, Other, westernblotting; PMID 20130213, 32808389
- PIGF: Reporter assay;Microarray; PMID 21351259
- ADAM17: Luciferase reporter assay (site AUUUGUGAUGAAACUGGA); Luciferase reporter assay, qRT-PCR, Western blot (site UUUAUUUGUGAUGACAACUGGAA); PMID 23441135, 23076445
- STAT1: qRT-PCR, Luciferase reporter assay, Western blot, Microarray (site UGAUGGCCCUAAAGGAACUGGAU, UGAUGGCCCUAAAGGAACUCCAU); PMID 20098684
- YES1: qRT-PCR, Luciferase reporter assay, Western blot, Microarray (site AUGUUUUUAAUGGUAAACUGGAA, AUGUUUUUAAUGGUAAAGAGGAA); Reporter assay;Microarray; qRT-PCR, Luciferase reporter assay, Western blot, Microarray, Other, Reporter assay;Microarray; PMID 20098684, 21351259, 20144549
- DTD1: Reporter assay;Microarray; PMID 21351259
- AKR1B10: Reporter assay;Microarray; PMID 21351259
- EGFR: Microarray, qRT-PCR, Western blot (site ACUCUGUCCCUUCCUGGGCAAAGAAGAAA); Microarray, qRT-PCR, Western blot; PMID 21289483, 20026422
- IGF1: Luciferase reporter assay, Western blotting, qRT-PCR, Flow cytometry; PMID 32494158
- SRGAP1: In situ hybridization, Luciferase reporter assay, qRT-PCR, western blot; qRT-PCR, Western blot (site UUAGUUUUGUGCUUAUAACUGGAG, UGUAAUUUUUUUAAAUAACUGGAC); PMID 21276775, 26026080
- SP7: Luciferase reporter assay, qRT-PCR, Western blot (site GGGGAGGACUGGAAU, GGGGAGGAGUCGUAU); PMID 23886710
- SWAP70: Luciferase reporter assay, Reporter assay;Western blot;qRT-PCR (site AUUUACAUGAGAGGAAACUGGAA, UUAUCACCUUUUAUGACUGGAAA); Reporter assay;Microarray; PMID 21360565, 21351259
- SRGAP2 (SLIT-ROBO Rho GTPase activating protein 2): Immunofluorescence, Immunoprecipitaion (IP), In situ hybridization, Luciferase reporter assay, Western blotting (site CACCAGCAGCUUAGAAACUGGA); PMID 33859759
- MAP2K6: Reporter assay;Microarray; PMID 21351259
- CEP19: Reporter assay;Microarray; PMID 21351259
- DNMT3A: Luciferase reporter assay, qRT-PCR, Western blotting; Immunoprecipitaion (IP), Luciferase reporter assay, qRT-PCR, Western blotting (site AGGACCCUUUUGACCUG); PMID 33589600
- SET: Luciferase reporter assay; PMID 25354783
- DDX17: Luciferase reporter assay, Northern blot, qRT-PCR, Western blot (site UCCCUAAGGACCCUUUUGACCUG, AUAUACACAUAACUGAGACCAAA); Luciferase reporter assay, Northern blot, qRT-PCR, Western blot, microarray; PMID 22876303, 34012635
- SERINC5: Reporter assay;Microarray; PMID 21351259
- TPM3: Reporter assay;Microarray; PMID 21351259
- DDC: qRT-PCR, Western blot; PMID 25445287
- MDM2: Luciferase reporter assay (site CACTATGTTGGCCAGGCTGGGC, CACTATGTTGGCCTTTGACCTG); PMID 22330136
- JADE1 (jade family PHD finger 1): Reporter assay;Microarray; PMID 21351259
- CD40: Luciferase reporter assay; PMID 27731400
- GOLM1: Reporter assay;Microarray; PMID 21351259
- MTDH: Luciferase reporter assay, qRT-PCR, Western blot; Immunocytochemistry, Luciferase reporter assay, qRT-PCR, Western blot; PMID 27765924, 25428378
- SPTBN1: Luciferase reporter assay; PMID 25354783
- SENP1: qRT-PCR, Luciferase reporter assay, Western blot (site AGGAAUGUGACUGUA-AACUGGAC); PMID 25645686
- MIXL1 (Mix paired-like homeobox): Reporter assay;Microarray; PMID 21351259
- CDK6: Immunohistochemistry, Luciferase reporter assay, qRT-PCR, Western blot (site AAUGCAGCUGUUCUGAACUGGAA); ChIP-seq, Immunohistochemistry, Luciferase reporter assay, qRT-PCR, Western blot (site CAAUAAUCCUUUGGAAACUGGAU); PMID 24510775, 25762621
- WNT2B: FACS, Immunohistochemistry (IHC), Luciferase reporter assay, qRT-PCR, Western blotting (site CUUCAGAAUGGAGUCAACUGGAU); PMID 31933762
- CCDC43: Reporter assay;Microarray; PMID 21351259
- MEST: Reporter assay;Microarray; PMID 21351259
- BNIP3 (BCL2 interacting protein 3): Luciferase reporter assay, qRT-PCR, Western blot (site UGAAGAACUGGAG, GUGUCUACUUUAAAAAACUGGAA); PMID 20332243
- PAK4: Luciferase reporter assay, qRT-PCR, Western blot; PMID 22766504
- NRAS: Luciferase reporter assay, Western blot (site UGAUGUUUAAAAAAUAAAAACUGGAA); Immunoblot, Immunohistochemistry, Luciferase reporter assay, Northern blot, qRT-PCR (site UGAUGUUUAAAAAAUAAAAACUGGAA); Luciferase reporter assay, qRT-PCR, Western blot (site UGAUGUUUAAAAAAUAAAAACUGGAA, UGAUGUUUAAAAAAUAUUUUGACCUA); Luciferase reporter assay, Western blot, Immunoblot, Immunohistochemistry, Northern blot, qRT-PCR; PMID 23201159, 22592534, 28332309, 33956301
- FAM3C: Reporter assay;Microarray; PMID 21351259
- ALDH3A1: Reporter assay;Microarray; PMID 21351259
- RPA1: Luciferase reporter assay; PMID 25354783
- CLINT1: qRT-PCR, Luciferase reporter assay, Microarray, Reporter assay;Other; PMID 19915607
- CD226: Immunofluorescence, Immunoprecipitaion (IP), In situ hybridization, Luciferase reporter assay, Western blotting (site UGAUUAAAUUUAUUUCAUCUCA); PMID 33859759
- NIPSNAP1: Reporter assay;Microarray; PMID 21351259
- TGFB2: Luciferase reporter assay; PMID 27388239
- NEDD9: Immunofluorescence, Immunohistochemistry, qRT-PCR, Western blot; Luciferase reporter assay; Luciferase reporter assay, qRT-PCR (site ACGGTTACTAAGGAAAACTGGAA); Immunofluorescence, Immunohistochemistry, qRT-PCR, Western blot, Luciferase reporter assay, microarray; PMID 22869051, 23355420, 24384875, 32513897
- APH1A (aph-1A gamma-secretase subunit): Reporter assay;Microarray; PMID 21351259
- MYOCD: Luciferase reporter assay, qRT-PCR, Western blot; PMID 26181633
- SOX2: FACS, Flow, GFP reporter assay, In situ hybridization, Luciferase reporter assay, qRT-PCR, Reporter assay;Western blot;qRT-PCR;Other (site GGCCGGACAGCGAACUGGAG, GGCCGGACAGCGAG); Luciferase reporter assay; Luciferase reporter assay, qRT-PCR, Western blot (site GGCCGGACAGCGAACUGGAG); qRT-PCR, Western blot; PMID 19409607, 23541921, 26681767, 25928322

Tested and not found to be a functional target (9):
- JAG1 (jagged canonical Notch ligand 1): Immunoprecipitaion, Luciferase reporter assay, Microarray, qRT-PCR, Western blot; PMID 21685392
- CPEB4 (cytoplasmic polyadenylation element binding protein 4): Luciferase reporter assay; PMID 20737575
- PPM1D (protein phosphatase, Mg2+/Mn2+ dependent 1D): Immunoblot, Luciferase reporter assay; PMID 20668064
- ACTB (actin beta): qRT-PCR, Western blot; PMID 19439999
- FZD7 (frizzled class receptor 7): Luciferase reporter assay; PMID 20737575
- HOXA9 (homeobox A9): GFP reporter assay, qRT-PCR, Western blot; PMID 18474618
- TMOD3 (tropomodulin 3): Luciferase reporter assay, Reporter assay;Other; PMID 15131085
- KRT7 (keratin 7): Immunoblot, qRT-PCR; PMID 19378336
- MYRF (myelin regulatory factor): Luciferase reporter assay; PMID 20737575

Weak evidence from Chromatin immunoprecipitation, qRT-PCR, PMID 26196183 (1):
- HIF1A (hypoxia inducible factor 1 subunit alpha)

Weak evidence from HITS-CLIP, PMID 19536157 (6):
- TGFBI (transforming growth factor beta induced)
- MUC19 (mucin 19, oligomeric (gene/pseudogene))
- RBM18 (RNA binding motif protein 18)
- CRAMP1 (cramped chromatin regulator 1)
- PNMA3 (PNMA family member 3)
- SLC16A5 (solute carrier family 16 member 5)

Weak evidence from HITS-CLIP, PMID 23313552 (4):
CCDC85C, MAP1LC3B, ZBTB25, ZNF451

Weak evidence from HITS-CLIP, PMID 23824327 (26):
ODR4 ZNF660 THSD7A SLC22A9 ALG9 TNR NDUFS2 CLSTN2 SLC26A2 CTNNBIP1 SMIM17 ORC4 MUC4 ZNF445 SRPX2 AQR UNC5D PANK1 HBEGF AGTRAP IMMP2L DUSP6 RAB3IP BCLAF3 WSB1
RRAGC

Weak evidence from HITS-CLIP, PMID 27418678 (1):
DMXL1

Weak evidence from Microarray, PMID 22942087 (9):
ERBB4, SOX11, P4HA1, MAP4K2, MAP3K3, SMAD5, MAP3K11, MAP2K4, PDGFD

Weak evidence from Microarray, qRT-PCR, PMID 22815788 (6):
SNX24, SAMD5, PHACTR2, CRYBG1, KIF21A, PADI1

Weak evidence from PAR-CLIP, PMID 20371350 (2):
- IGFBP5 (insulin like growth factor binding protein 5)
- UTP15 (UTP15 small subunit processome component)

Weak evidence from PAR-CLIP, PMID 21572407 (4):
- LMNB2 (lamin B2)
- NUP43 (nucleoporin 43)
- UBXN2A (UBX domain protein 2A)
- ZFAND3 (zinc finger AN1-type containing 3)

Weak evidence from PAR-CLIP, PMID 22012620 (6):
CYP2C19, BTG1, ANKRD28, CCDC80, ZNF678, ZNF100

Weak evidence from PAR-CLIP, PMID 22100165 (1):
CSRNP3

Weak evidence from PAR-CLIP, PMID 22291592 (3):
- DNAJC28 (DnaJ heat shock protein family (Hsp40) member C28)
- SLC16A10 (solute carrier family 16 member 10)
- RPS6KA3 (ribosomal protein S6 kinase A3)

Weak evidence from PAR-CLIP, PMID 23446348 (6):
AGPS, DEK, EID2B, H2AC12, PRDM2, ZNF772

Weak evidence from PAR-CLIP, PMID 23592263 (14):
- NUFIP2 (nuclear FMR1 interacting protein 2)
- ZFYVE9 (zinc finger FYVE-type containing 9)
- VGLL4 (vestigial like family member 4)
- PRXL2C (peroxiredoxin like 2C)
- PLAGL2 (PLAG1 like zinc finger 2)
- PSAT1 (phosphoserine aminotransferase 1)
- FZD6 (frizzled class receptor 6)
- SNTB1 (syntrophin beta 1)
- SESN2 (sestrin 2)
- NR1D2 (nuclear receptor subfamily 1 group D member 2)
- ZNF426 (zinc finger protein 426)
- UBR7 (ubiquitin protein ligase E3 component n-recognin 7)
- IVNS1ABP (influenza virus NS1A binding protein)
- REL (REL proto-oncogene, NF-kB subunit)

Weak evidence from PAR-CLIP, PMID 26701625 (2):
PLEKHM1, DDI2

Weak evidence from PAR-CLIP, PMID 27292025 (2):
WASHC2C, H2BC7

Weak evidence from qRT-PCR, PMID 32490599 (1):
MYCN
